EC 4.1.1.24: aminobenzoate decarboxylase (BRENDA)
Reaction: 4(or 2)-aminobenzoate = aniline + CO2
Class: Lyases > Carbon-carbon lyases > Carboxy-lyases
Synonyms: decarboxylase, aminobenzoate

Protein in Escherichia coli: studied in [McCullough 1957]
Substrates and products in Escherichia coli: 2-Aminobenzoate -> Aniline + CO2 [McCullough 1957]; 4-Aminobenzoate -> Aniline + CO2 [McCullough 1957]; no substrate: 3-aminobenzoate [McCullough 1957]
Cofactors in Escherichia coli: pyridoxal 5'-phosphate (required) [McCullough 1957]
Metals and ions in Escherichia coli: Fe3+ (metal ion required) [McCullough 1957]
Stability in Escherichia coli: dialysis of enzyme preparation against 0.2 M acetate buffer, pH 5.0, results in complete loss of activity [McCullough 1957]

Protein in Escherichia coli 0111:B4: studied in [McCullough 1957]
Substrates and products in Escherichia coli 0111:B4: 2-Aminobenzoate -> Aniline + CO2 [McCullough 1957]; 4-Aminobenzoate -> Aniline + CO2 [McCullough 1957]; no substrate: 3-aminobenzoate [McCullough 1957]

References:
[McCullough 1957] McCullough, W.G.; Piligian, J.T.; Daniel, I.J. Enzymatic decarboxylation of the aminobenzoates (1957), J. Am. Chem. Soc., 79, 628-630.